Reaction: 34a-Deoxy-rifamycin W <=> Rifamycin W
KEGG reaction R06991

[Equation]
34a-Deoxy-rifamycin W <=> Rifamycin W

[Compounds]
Rifamycin W (C12247, C35H45NO11)
34a-Deoxy-rifamycin W (C14721, C35H45NO10)

[Substrate-product pairs]
Rifamycin W / 34a-Deoxy-rifamycin W (RC01216)

[Pathways]
Biosynthesis of ansamycins (map01051)
Biosynthesis of secondary metabolites (map01110)
